MNXR201029: reaction in the MetaNetX namespace

Reaction: presqualene alcohol (MNXM1129693) + phosphate (MNXM9) = presqualene phosphate (MNXM680775) + H2O (WATER)
Mass and charge balanced.
Compounds:
- presqualene alcohol (MNXM1129693; chebi:176962), C30H50O, charge 0, SMILES CC(C)=CCC/C(C)=C/CC/C(C)=C/[C@H]1[C@H](CO)[C@@]1(C)CC/C=C(\C)CCC=C(C)C
- phosphate (MNXM9; chebi:43474), HO4P, charge -2, SMILES [H]OP(=O)([O-])[O-]
- presqualene phosphate (MNXM680775; chebi:176803), C30H49O4P, charge -2, SMILES CC(C)=CCC/C(C)=C/CC/C(C)=C/[C@H]1[C@H](COP(=O)([O-])[O-])[C@@]1(C)CC/C=C(\C)CCC=C(C)C
- H2O (WATER; mnx:WATER), H2O, charge 0, SMILES [H]O[H]

The same reaction in each source database:
- Rhea 68024: presqualene phosphate + H2O = presqualene alcohol + phosphate
